# Pyrantel pamoate (JP19/USP)
KEGG drug D00486
Also called: Antiminth (TN)

Properties:
- Formula: C23H16O6. C11H14N2S
- Exact mass: 594.1825
- Mol weight: 594.68

Efficacy:
- Anthelmintic

Classification:
- Anatomical Therapeutic Chemical (ATC) classification > P ANTIPARASITIC PRODUCTS, INSECTICIDES AND REPELLENTS > P02 ANTHELMINTICS > P02C ANTINEMATODAL AGENTS > P02CC Tetrahydropyrimidine derivatives > P02CC01 Pyrantel
- Therapeutic category of drugs in Japan > 6  Agents against pathologic organisms and parasites > 64  Parasitics (systemic) > 642  Anthelmintics > 6429  Others
- Antimicrobials > Antiparasitics > Antinematodal agents > Tetrahydropyrimidine derivatives
- Drugs listed in the Japanese Pharmacopoeia > Chemicals
- Rx-to-OTC switch list in the USA [br08315.html]

Comment:
- Same as: C07389
- Therapeutic category: 6429
- ATC code: P02CC01
- Chemical structure group: DG01025
- Product (DG01025): D00486<JP>

Cross-references:
- CAS: 22204-24-6
- PubChem: 7847552
- ChEBI: 8655
- LigandBox: D00486
- J-GLOBAL: J289.967A
